TLL2: pathway-derived functional interactions
Reactome functional interaction network. Organism: Homo sapiens.

TLL2 acts on [catalysis] COL7A1, HSPG2.
TLL2 is functionally linked, without direction, to [same complex] PCOLCE.